# Bent bone dysplasia syndrome
KEGG disease H02629
Category: Congenital malformation

Bent bone dysplasia syndrome (BBDS) is a congenital skeletal disorder characterized by bowed long bones within the limbs. It is usually lethal perinatally.

[Genes]
  (BBDS1) FGFR2 (fibroblast growth factor receptor 2)
  (BBDS2) LAMA5 (laminin subunit alpha 5)

[Pathways]
  Integrin signaling (hsa04518)

[Networks]
  Integrin signaling (nt06548)

[Classification]
  Human diseases in ICD-11 classification > 20 Developmental anomalies > Multiple developmental anomalies or syndromes > LD24  Syndromes with skeletal anomalies as a major feature
  Pathway-based classification of diseases > Cellular processes > nt06548  Integrin signaling

[Cross-references]
  ICD-11: LD24.C
  MeSH: D001848
  OMIM: 614592 620076

[References]
  Stichelbout M et al. A new case of bent bone dysplasia--FGFR2 type and review of the literature. Am J Med Genet A 170:785-9 (2016) PMID:26573129 [BBDS1]
  Barad M et al. Biallelic mutations in LAMA5 disrupts a skeletal noncanonical focal adhesion pathway and produces a distinct bent bone dysplasia. EBioMedicine 62:103075 (2020) PMID:33242826 [BBDS2]
